Pathway: siroheme biosynthesis
Organism: Shigella flexneri

Class: Porphyrin-containing compound metabolism

Sub-pathway: precorrin-2 from uroporphyrinogen III
Step 1 of 1: Siroheme synthase, gene cysG (SF3387), UniProt Q83JB3, EC 2.1.1.107, 1.3.1.76, 4.99.1.4
  uroporphyrinogen III + 2 S-adenosyl-L-methionine = precorrin-2 + 2 S-adenosyl-L-homocysteine + H(+) [RHEA:32459]
  precorrin-2 + NAD(+) = sirohydrochlorin + NADH + 2 H(+) [RHEA:15613]
  siroheme + 2 H(+) = sirohydrochlorin + Fe(2+) [RHEA:24360]
  Evidence for the pathway: by sequence model

Sub-pathway: sirohydrochlorin from precorrin-2
Step 1 of 1: Siroheme synthase, gene cysG (SF3387), UniProt Q83JB3, EC 2.1.1.107, 1.3.1.76, 4.99.1.4
  uroporphyrinogen III + 2 S-adenosyl-L-methionine = precorrin-2 + 2 S-adenosyl-L-homocysteine + H(+) [RHEA:32459]
  precorrin-2 + NAD(+) = sirohydrochlorin + NADH + 2 H(+) [RHEA:15613]
  siroheme + 2 H(+) = sirohydrochlorin + Fe(2+) [RHEA:24360]
  Function: Multifunctional enzyme that catalyzes the SAM-dependent methylations of uroporphyrinogen III at position C-2 and C-7 to form precorrin-2 via precorrin-1. Then it catalyzes the NAD-dependent ring dehydrogenation of precorrin-2 to yield sirohydrochlorin. Finally, it catalyzes the ferrochelation of sirohydrochlorin to yield siroheme.
  Evidence for the pathway: by sequence model

Sub-pathway: siroheme from sirohydrochlorin
Step 1 of 1: Siroheme synthase, gene cysG (SF3387), UniProt Q83JB3, EC 2.1.1.107, 1.3.1.76, 4.99.1.4
  uroporphyrinogen III + 2 S-adenosyl-L-methionine = precorrin-2 + 2 S-adenosyl-L-homocysteine + H(+) [RHEA:32459]
  precorrin-2 + NAD(+) = sirohydrochlorin + NADH + 2 H(+) [RHEA:15613]
  siroheme + 2 H(+) = sirohydrochlorin + Fe(2+) [RHEA:24360]
  Evidence for the pathway: by sequence model
